MNXR114974: isoquinoline:acceptor 1-oxidoreductase (hydroxylating)

Reaction: isoquinolin-1(2H)-one + a reduced two electron carrier = isoquinoline + Acceptor + H2O
Not balanced or not checked.
Compounds:
- isoquinolin-1(2H)-one (MNXM3625; chebi:18350), C9H7NO, charge 0, SMILES O=C1NC=CC2=C1C=CC=C2
- a reduced two electron carrier (MNXM36; metacycM:Donor-H2), H4*, charge 0, SMILES [H][*]([H])([H])[H]
- isoquinoline (MNXM4625; chebi:16092), C9H7N, charge 0, SMILES C1=CC2=C(C=C1)C=NC=C2
- Acceptor (MNXM8975; keggC:C00028)
- H2O (WATER; mnx:WATER), H2O, charge 0, SMILES [H]O[H]
EC numbers: 1.3.99.16 (isoquinoline 1-oxidoreductase)

The same reaction in each source database:
- MetaCyc 1.3.99.16-RXN: isoquinoline + an oxidized electron carrier + H2O => isoquinolin-2(1H)-one + a reduced two electron carrier
- ModelSEED rxn17232 (isoquinoline:acceptor 1-oxidoreductase (hydroxylating); 1.3.99.16-RXN.c; isoquinoline 1-oxidoreductase): H2O + 2-Benzazine + Acceptor = 1(2H)-Isoquinolinone + Donor-H2
